HNRNPH3: innate immunity interactions
Curated in InnateDB. Organism: Homo sapiens.

- EED interacts with HNRNPH3 (physical association). anti bait coimmunoprecipitation, epithelial cell, prostate gland, PMID 24457600; affinity chromatography technology, PMID 24457600
- RNF2 interacts with HNRNPH3 (physical association). anti bait coimmunoprecipitation, epithelial cell, prostate gland, PMID 24457600; affinity chromatography technology, PMID 24457600